curdlan
Mus musculus, Comparative Toxicogenomics Database, MeSH C038459

Curdlan affects the expression of mRNA:
- Ccl1, Ccl11, Ccl12, Ccl17, Ccl2, Ccl20, Ccl3, Ccl4, Ccl5, Ccl7, Ccl8, Ccl9, Ccr1, Ccr10, Ccr9, Ccr2, Ccr3, Ccr6, Ccr7, Cd40lg, Crp, Cx3cl1, Cxcl1, Cxcl10, Cxcl13, Cxcl15, Cxcl9, Cxcr3, Ifng, Il10, Il10ra, Il10rb, Il13, Il13ra1, Il16, Il18, Il1a, Il1b, Il1r1, Il20, Il2rg, Il3, Il36b, Il5ra, Il6ra, Il6st, Itgb2, Lta, Ltb, Pf4, Tnf, Tnfrsf1b, Tollip, Xcr1 (PMID 19904525)

Curdlan results in increased expression of mRNA:
- Birc3, Cdh1, Cdkn1a, Csf2, Fas, Gadd45a, Icam1, Il10, Il13, Il1a, Il4, Irf1, Mapk1, Myc, Nfkb1, Nfkbia, Odc1, Ptgs2, Sele, Stat1, Stat2, Stat3, Stat4, Stat5a, Stat6, Tgfb1, Vegfa (PMID 23543010)
- Blvrb, Ccl3, Cxcl1, Cxcl10, Cxcl2, Cxcl5, Il1b, Il6, Tnf (PMID 21356202)
- Clec7a (PMID 19904525)

Curdlan results in decreased expression of mRNA:
- Bax, Bcl2, Birc5, Brca1, Ccnd1, Cdh1, Cdk2, Cdkn1b, Cebpb, Egr1, Gys1, Hk2, Hoxa1, Hsf1, Igfbp4, Ikbkb, Jun, Nab2, Nrip1, Ptch1, Selp, Tfrc, Trp53, Vegfa (PMID 23543010)

Curdlan results in increased expression of protein:
- Ccl3, Clec7a, Il1a, Tnf (PMID 19904525)
- Cxcl1, Cxcl10, Ifng (PMID 21356202)

Curdlan results in decreased expression of protein:
- Syk (PMID 24821724)

Interactions in context:
- [Dust co-treated with curdlan] results in increased expression of ADH5 mRNA (PMID 19950363)
- [Dust co-treated with curdlan] results in increased expression of ADH5 protein (PMID 19950363)
- curdlan inhibits the reaction [TNFSF11 protein results in increased expression of FOS] (PMID 24821724)
- curdlan inhibits the reaction [TNFSF11 protein results in increased expression of NFATC1] (PMID 24821724)

Effects on cell and tissue processes:
- curdlan affects I-kappaB kinase/NF-kappaB signaling, in Macrophages, Cell Line (PMID 23543010)
- curdlan inhibits the reaction [TNFSF11 protein results in increased osteoclast differentiation], in Macrophages, Cell Line, Tumor (PMID 24821724)
- curdlan affects phosphatidylinositol 3-kinase signaling, in Macrophages, Cell Line (PMID 23543010)
- curdlan affects positive regulation of signal transduction, in Macrophages, Cell Line (PMID 23543010)
- curdlan affects protein kinase B signaling, in Macrophages, Cell Line (PMID 23543010)
- curdlan affects receptor signaling pathway via JAK-STAT, in Macrophages, Cell Line (PMID 23543010)
- curdlan affects regulation of phospholipase C activity, in Macrophages, Cell Line (PMID 23543010)
- curdlan affects regulation of T-helper 1 type immune response, in Macrophages, Cell Line (PMID 23543010)
- curdlan affects regulation of type 2 immune response, in Macrophages, Cell Line (PMID 23543010)
- curdlan affects response to stress, in Macrophages, Cell Line (PMID 23543010)
- curdlan affects signal transduction by p53 class mediator, in Macrophages, Cell Line (PMID 23543010)
- curdlan affects tumor necrosis factor-mediated signaling pathway, in Macrophages, Cell Line (PMID 23543010)
